MNXR160735: Phosphatidylinositol-4-phosphate 5-kinase (18:2(9Z,12Z)/20:5(5Z,8Z,11Z,14Z,17Z))

Reaction: 1-Phosphatidyl-1D-myo-inositol 4,5-bisphosphate(18:2(9Z,12Z)/20:5(5Z,8Z,11Z,14Z,17Z)) (MNXM1093657) + ADP (MNXM40333) = 1-Phosphatidyl-1D-myo-inositol 4-phosphate(18:2(9Z,12Z)/20:5(5Z,8Z,11Z,14Z,17Z)) (MNXM1093675) + ATP (MNXM3)
Not balanced or not checked.

The same reaction in each source database:
- BiGG PI4P5K_LNA_EPA_c (Phosphatidylinositol-4-phosphate 5-kinase (18:2(9Z,12Z)/20:5(5Z,8Z,11Z,14Z,17Z))): ADP C10H12N5O10P2 + H+ + 1-Phosphatidyl-1D-myo-inositol 4,5-bisphosphate(18:2(9Z,12Z)/20:5(5Z,8Z,11Z,14Z,17Z)) = ATP C10H12N5O13P3 + 1-Phosphatidyl-1D-myo-inositol 4-phosphate(18:2(9Z,12Z)/20:5(5Z,8Z,11Z,14Z,17Z))
